MNXR167653: reaction in the MetaNetX namespace

Reaction: (2E,23Z,26Z,29Z,32Z,35Z)-octatriacontahexaenoyl-CoA (MNXM145985) + H(+) (MNXM1) + NADPH (MNXM738702) = (23Z,26Z,29Z,32Z,35Z)-octatriacontapentaenoyl-CoA (MNXM146668) + NADP(+) (MNXM5)
Mass and charge balanced.
Compounds:
- (2E,23Z,26Z,29Z,32Z,35Z)-octatriacontahexaenoyl-CoA (MNXM145985; chebi:76483), C59H94N7O17P3S, charge -4, SMILES CC/C=C\C/C=C\C/C=C\C/C=C\C/C=C\CCCCCCCCCCCCCCCCCCC/C=C/C(=O)SCCNC(=O)CCNC(=O)[C@H](O)C(C)(C)COP(=O)([O-])OP(=O)([O-])OC[C@H]1O[C@@H](N2C=NC3=C2N=CN=C3N)[C@H](O)[C@@H]1OP(=O)([O-])[O-]
- H(+) (MNXM1; mnx:PROTON), H, charge 1, SMILES [H+]
- NADPH (MNXM738702; chebi:57783), C21H26N7O17P3, charge -4, SMILES NC(=O)C1=CN([C@@H]2O[C@H](COP(=O)([O-])OP(=O)([O-])OC[C@H]3O[C@@H](N4C=NC5=C4N=CN=C5N)[C@H](OP(=O)([O-])[O-])[C@@H]3O)[C@@H](O)[C@H]2O)C=CC1
- (23Z,26Z,29Z,32Z,35Z)-octatriacontapentaenoyl-CoA (MNXM146668; chebi:76484), C59H96N7O17P3S, charge -4, SMILES CC/C=C\C/C=C\C/C=C\C/C=C\C/C=C\CCCCCCCCCCCCCCCCCCCCCC(=O)SCCNC(=O)CCNC(=O)[C@H](O)C(C)(C)COP(=O)([O-])OP(=O)([O-])OC[C@H]1O[C@@H](N2C=NC3=C2N=CN=C3N)[C@H](O)[C@@H]1OP(=O)([O-])[O-]
- NADP(+) (MNXM5; chebi:58349), C21H25N7O17P3, charge -3, SMILES NC(=O)C1=CC=C[N+]([C@@H]2O[C@H](COP(=O)([O-])OP(=O)([O-])OC[C@H]3O[C@@H](N4C=NC5=C4N=CN=C5N)[C@H](OP(=O)([O-])[O-])[C@@H]3O)[C@@H](O)[C@H]2O)=C1

The same reaction in each source database:
- Rhea 39563: (2E,23Z,26Z,29Z,32Z,35Z)-octatriacontahexaenoyl-CoA + NADPH + H(+) = (23Z,26Z,29Z,32Z,35Z)-octatriacontapentaenoyl-CoA + NADP(+)
